Pentaerythritol Tetranitrate
organism not stated, Comparative Toxicogenomics Database, MeSH D010417

Pentaerythritol Tetranitrate metabolite results in increased activity of protein:
- HMOX1 (PMID 14968347)

Pentaerythritol Tetranitrate metabolite results in increased expression of protein:
- HMOX1 (PMID 14968347)
